A compound

## Properties
Formula: C15H18O3
Exact mass: 246.1256
Mol weight: 246.30

## Classification
Phytochemical compounds > Terpenoids > Sesquiterpenoids (C15) > Guaianolide

This compound is Xerantholide.
KEGG compound C09605

## Cross-references
CAS: 65017-97-2
PubChem: 11796
KNApSAcK: C00003396
NIKKAJI: J20.207J
